MNXR153218: Stearoyl-CoA delta9-desaturase

Reaction: octadecanoyl-CoA (MNXM1104352) + 2 Ferrocytochrome b5 (MNXM726614) + O2 (MNXM735438) = 2 Ferricytochrome b5 (MNXM726596) + (9Z)-octadecenoyl-coa (MNXM728573) + 2 H2O (WATER)
Not balanced or not checked.
Compounds:
- octadecanoyl-CoA (MNXM1104352; chebi:57394), C39H66N7O17P3S, charge -4, SMILES CCCCCCCCCCCCCCCCCC(=O)SCCNC(=O)CCNC(=O)[C@H](O)C(C)(C)COP(=O)([O-])OP(=O)([O-])OC[C@H]1O[C@@H](N2C=NC3=C2N=CN=C3N)[C@H](O)[C@@H]1OP(=O)([O-])[O-]
- Ferrocytochrome b5 (MNXM726614; biggM:focytb5)
- O2 (MNXM735438; chebi:15379), O2, charge 0, SMILES O=O
- Ferricytochrome b5 (MNXM726596; biggM:ficytb5)
- (9Z)-octadecenoyl-coa (MNXM728573; biggM:ocdce9coa)
- H2O (WATER; mnx:WATER), H2O, charge 0, SMILES [H]O[H]
EC numbers: 1.14.19.1 (stearoyl-CoA 9-desaturase)

The same reaction in each source database:
- BiGG COA1819ZD9DS (Stearoyl-CoA delta9-desaturase): 2 H2O H2O + 2 Ferricytochrome b5 + (9Z)-octadecenoyl-coa = 2 H+ + O2 O2 + Stearoyl-CoA (n-C18:0CoA) + 2 Ferrocytochrome b5
